Text mining of the figure suggests these Homo sapiens genes: PPA1, TIGIT, BTLA, LAG3, CD80, CD86
Text mining of the figure suggests these Mus musculus genes: Ppa1, Tigit, Btla, Cd80, Cd86

Caption: Peptides targeting immune checkpoint molecules. The majority of the peptides are inhibitors for the PD-1/PD-L1 pathway. Recently, peptides inhibiting newly identified immune checkpoints LAG-3 and TIGIT have been developed. Further development of peptides targeting immune checkpoints other than PD-1/PD-L1 is expected to improve the response rate of immune checkpoint inhibitors.
Paper: Peptides that immunoactivate the tumor microenvironment. Natsuki Furukawa, et al. Biochim Biophys Acta Rev Cancer. ;1875(1):188486-188486. PMC8369429, F2
Pathway figure: Peptides that immunoactivate the tumor microenvironment
